NAD(+) biosynthesis in Pseudomonas syringae pv. tomato (strain ATCC BAA-871 / DC3000)

Class: Cofactor biosynthesis

Sub-pathway: nicotinate D-ribonucleotide from nicotinate
Step 1 of 1: Nicotinate phosphoribosyltransferase, gene pncB (PSPTO_4921), UniProt Q87VL5, EC 6.3.4.21
  5-phospho-alpha-D-ribose 1-diphosphate + nicotinate + ATP + H2O = nicotinate beta-D-ribonucleotide + ADP + phosphate + diphosphate [RHEA:36163]
  Function: Catalyzes the synthesis of beta-nicotinate D-ribonucleotide from nicotinate and 5-phospho-D-ribose 1-phosphate at the expense of ATP.
  Evidence for the pathway: by sequence model

Sub-pathway: deamido-NAD(+) from nicotinate D-ribonucleotide
Step 1 of 1: Probable nicotinate-nucleotide adenylyltransferase, gene nadD (PSPTO_4828), UniProt Q87VV7, EC 2.7.7.18
  nicotinate beta-D-ribonucleotide + ATP + H(+) = deamido-NAD(+) + diphosphate [RHEA:22860]
  Evidence for the pathway: by sequence model

Sub-pathway: NAD(+) from deamido-NAD(+) (ammonia route)
Step 1 of 1: NH(3)-dependent NAD(+) synthetase, gene nadE (PSPTO_4922), UniProt Q87VL4, EC 6.3.1.5
  deamido-NAD(+) + NH4(+) + ATP = AMP + diphosphate + NAD(+) + H(+) [RHEA:21188]
  Function: Catalyzes the ATP-dependent amidation of deamido-NAD to form NAD. Uses ammonia as a nitrogen source.
  Evidence for the pathway: by sequence model

Sub-pathway: quinolinate from iminoaspartate
Step 1 of 1: Quinolinate synthase, gene nadA (PSPTO_3959), UniProt Q87Y50, EC 2.5.1.72
  iminosuccinate + dihydroxyacetone phosphate => quinolinate + phosphate + 2 H2O + H(+) [RHEA:25888]
  Cofactors: [4Fe-4S] cluster
  Location: Cytoplasm
  Function: Catalyzes the condensation of iminoaspartate with dihydroxyacetone phosphate to form quinolinate.
  Evidence for the pathway: by sequence model
